L-histidine degradation into L-glutamate in Bacillus cereus (strain AH187)

Class: Amino-acid degradation

Sub-pathway: N-formimidoyl-L-glutamate from L-histidine
Step 1 of 3: Histidine ammonia-lyase, gene hutH (BCAH187_A3685), UniProt B7HKJ1, EC 4.3.1.3
  L-histidine = trans-urocanate + NH4(+) [RHEA:21232]
  Location: Cytoplasm
  Evidence for the pathway: by sequence model
Step 2 of 3: Urocanate hydratase, gene hutU (BCAH187_A3684), UniProt B7HKJ0, EC 4.2.1.49
  4-imidazolone-5-propanoate = trans-urocanate + H2O [RHEA:13101]
  Cofactors: NAD(+)
  Location: Cytoplasm
  Evidence for the pathway: by sequence model
Step 3 of 3: Imidazolonepropionase, gene hutI (BCAH187_A3683), UniProt B7HKI9, EC 3.5.2.7
  4-imidazolone-5-propanoate + H2O = N-formimidoyl-L-glutamate [RHEA:23660]
  Cofactors: Zn(2+), Fe(3+)
  Location: Cytoplasm
  Evidence for the pathway: by sequence model
